diacetylbis(4-methylthiosemicarbazonato)copper(II)
Homo sapiens, Comparative Toxicogenomics Database, MeSH C570445

Interactions in context:
- diacetylbis(4-methylthiosemicarbazonato)copper(II) inhibits the reaction [Paraquat results in increased phosphorylation of MAPK1 protein] (PMID 22879928)
- diacetylbis(4-methylthiosemicarbazonato)copper(II) inhibits the reaction [Paraquat results in increased phosphorylation of MAPK3 protein] (PMID 22879928)
- diacetylbis(4-methylthiosemicarbazonato)copper(II) inhibits the reaction [Paraquat affects the localization of TARDBP protein] (PMID 22879928)
- diacetylbis(4-methylthiosemicarbazonato)copper(II) inhibits the reaction [TARDBP protein binds to TARDBP protein modified form] (PMID 22879928)
- diacetylbis(4-methylthiosemicarbazonato)copper(II) promotes the reaction [Paraquat results in increased expression of TARDBP protein modified form] (PMID 22879928)

Effects on cell and tissue processes:
- diacetylbis(4-methylthiosemicarbazonato)copper(II) inhibits the reaction [Paraquat results in increased cell death], in Bone Marrow, Cell Line, Tumor (PMID 22879928)
- diacetylbis(4-methylthiosemicarbazonato)copper(II) inhibits the reaction [Paraquat results in increased stress granule assembly], in Bone Marrow, Cell Line, Tumor (PMID 22879928)
- diacetylbis(4-methylthiosemicarbazonato)copper(II) inhibits the reaction [Paraquat results in increased stress granule assembly], in HeLa Cells (PMID 22879928)
